Pathway figure: Synstatin: a selective inhibitor of the syndecan-1-coupled IGF1RAvB3 integrin complex in tumorigenesis and angiogenesis
Paper: Synstatin: a selective inhibitor of the syndecan-1-coupled IGF1R-αvβ3 integrin complex in tumorigenesis and angiogenesis. Alan C. Rapraeger. FEBS J. ;280(10):2207-2215. PMC3651771, F1
Candidate Homo sapiens genes, from OCR of the figure and alias matching: SDC1, IGF1, IGF1R

Caption: A. Mature forms (lacking their signal peptides) of mouse and human Sdc1 are shown depicting their extracellular, transmembrane (TM) and cytoplasmic (CYTO) domains along with the numbering of their amino acid sequences. The site in the extracellular domain of mouse Sdc1 that captures αvβ3/αvβ5 integrin and IGF1R is amino acids 92-119 []. A highly homologous site (amino acids 93-120) exists in human. The amino acid sequence of SSTN derived from either human or mouse is shown, with nonconserved amino acids shown in gray (human sequence). B. Sdc1 ectodomain engages the αvβ3 or αvβ5 integrin, providing a docking site for the IGF1R. IGF1R becomes activated when Sdc1 is clustered by ECM engagement, or upon its binding of IGF-1 []. Active IGF1R initiates an inside-out signaling pathway culminating in the activation of talin []. Combined signaling from the integrin and IGF1R drives the proliferation, survival and migration of tumor cells and activated endothelial cells that depend on this ternary receptor complex. Capture of the integrin and IGF1R by Sdc1 is competitively blocked by SSTN92-119. Treatment of cells with this peptide displaces the receptors from the syndecan and prevents IGF1R and integrin activation. Even addition of IGF1, which causes IGF1R activation as measured by Y1131 in its cytoplasmic domain, fails to activate the integrin in the presence of SSTN []. Thus, assembly of the receptors into the ternary receptor complex is essential for integrin activation by IGF1R and the combined signaling from this receptor complex.
